Pathway figure: Mevalonate pathway involvement in viral mechanisms
Paper: Lipid homeostasis and mevalonate pathway in COVID-19: Basic concepts and potential therapeutic targets. Maria Chiara Proto, et al. Prog Lipid Res. 2021 Apr 26 ;82:101099-101099. PMC8074527, F1
Automatic matches of the figure's words to Homo sapiens gene names (unchecked): NDUFA13, KLHL27, FDPS, RHOB, RHOA

Caption: Overview of the mevalonate pathway involvement in viral mechanisms. (A) Pharmacological inhibition of the mevalonate pathway enzymes alters the synthesis of isoprenoid intermediates and of the end-product cholesterol, affecting key steps of viral life cycle. (B) Summary of pros and cons in the use of Statins (orange) and Bisphosphonates (blue) in viral infections. (For interpretation of the references to color in this figure legend, the reader is referred to the web version of this article.)
